Reaction: C00079_biomass (MNXM496848) + a tRNAPhe (MNXM90753) = L-Phenylalanyl-tRNA(Phe) (MNXM741197)
Not balanced or not checked.
Compounds:
- C00079_biomass (MNXM496848; seedM:cpd29890)
- a tRNAPhe (MNXM90753; metacycM:PHE-tRNAs), C28H34N11O21P3*, charge -3, SMILES [*]OP(=O)([O-])OC[C@H]1O[C@@H](N2C=CC(N)=NC2=O)[C@H](O)[C@@H]1OP(=O)([O-])OC[C@H]1O[C@@H](N2C=CC(N)=NC2=O)[C@H](O)[C@@H]1OP(=O)([O-])OC[C@H]1O[C@@H](N2C=NC3=C(N)N=CN=C32)[C@H](O)[C@@H]1O
- L-Phenylalanyl-tRNA(Phe) (MNXM741197; seedM:cpd12335)

The same reaction in each source database:
- ModelSEED: L-Phenylalanyl-tRNA(Phe) = tRNA(Phe) + C00079_biomass

Names: Bc22

Source identifiers: ModelSEED rxn31622
MetaNetX MNXR179937
